Reaction: H(+) (MNXM1) [side 1] + ADP (MNXM40333) [side 1] + Paromomycin II (MNXM67668) [side 2] + phosphate (MNXM9) [side 1] = ATP (MNXM3) [side 1] + Paromomycin II (MNXM67668) [side 1] + H2O (WATER) [side 1]
Mass and charge balanced. Transport between compartments.
Compounds:
- H(+) (MNXM1; mnx:PROTON), H, charge 1, SMILES [H+]
- ADP (MNXM40333; chebi:456216), C10H12N5O10P2, charge -3, SMILES NC1=NC=NC2=C1N=CN2[C@@H]1O[C@H](COP(=O)([O-])OP(=O)([O-])[O-])[C@@H](O)[C@H]1O
- Paromomycin II (MNXM67668; chebi:81287), C23H45N5O14, charge 0, SMILES NC[C@H]1O[C@H](O[C@H]2[C@@H](O)[C@H](O[C@@H]3[C@@H](O)[C@H](N)C[C@H](N)[C@H]3O[C@H]3O[C@H](CO)[C@@H](O)[C@H](O)[C@H]3N)O[C@@H]2CO)[C@H](N)[C@@H](O)[C@@H]1O
- phosphate (MNXM9; chebi:43474), HO4P, charge -2, SMILES [H]OP(=O)([O-])[O-]
- ATP (MNXM3; chebi:30616), C10H12N5O13P3, charge -4, SMILES NC1=NC=NC2=C1N=CN2[C@@H]1O[C@H](COP(=O)([O-])OP(=O)([O-])OP(=O)([O-])[O-])[C@@H](O)[C@H]1O
- H2O (WATER; mnx:WATER), H2O, charge 0, SMILES [H]O[H]

The same reaction in each source database:
- ModelSEED: H2O [inside] + ATP [inside] + Neomycin F [inside] = ADP [inside] + Phosphate [inside] + H+ [inside] + Neomycin F [outside]

Names: xenobiotic-transporting ATPase; 3.6.3.44-RXN.ce.metaexp.CPD-14177_CPD-14177; ATP phosphohydrolase (steroid-exporting); ATP phosphohydrolase (xenobiotic-exporting); MDR protein; P-glycoprotein; PDR protein; multidrug-resistance protein; pleiotropic-drug-resistance protein; steroid-transporting ATPase
EC numbers: 3.6.3.44 (Transferred entry: 7.6.2.2)
Source identifiers: ModelSEED rxn18811
MetaNetX MNXR175113
